MNXR122180: reaction in the MetaNetX namespace

Reaction: sulfur (MNXM1107418) + a sulfur-binding protein (MNXM21922) = a sulfurylated sulfur-binding protein (MNXM97711)
Not balanced or not checked.
Compounds:
- sulfur (MNXM1107418; chebi:26833), S, charge 0, SMILES S
- a sulfur-binding protein (MNXM21922; metacycM:Sulfur-binding-protein)
- a sulfurylated sulfur-binding protein (MNXM97711; metacycM:Sulfurylated-sulfur-binding-protein)

The same reaction in each source database:
- MetaCyc RXN-8210: sulfur(0) + a sulfur-binding protein = a sulfurylated sulfur-binding protein
